2,4,5-Trichlorophenoxyacetic Acid
Homo sapiens, Comparative Toxicogenomics Database, MeSH D015085

2,4,5-Trichlorophenoxyacetic Acid results in increased expression of mRNA:
- ABCC2 (PMID 10377250)
- GCLC (PMID 16426233)

2,4,5-Trichlorophenoxyacetic Acid results in increased expression of protein:
- ABCC2 (PMID 10377250)
- CYP3A7 (PMID 8812189)

2,4,5-Trichlorophenoxyacetic Acid binds to protein:
- THRB (PMID 27410513)

Interactions in context:
- 2,4,5-Trichlorophenoxyacetic Acid binds to and results in decreased activity of ESR1 protein (PMID 16626760)
